# Camk2g (calcium/calmodulin-dependent protein kinase II gamma)

Organism: Mus musculus
Source: PhosphoSitePlus kinase-substrate dataset
Notation: residue and position, then seven residues on each side, with modifiable residues in lower case

Substrates (2):
- Ano1 (anoctamin 1, calcium activated chloride channel): S673 YLKLRRQsPSDREEY in Anoctamin (in vivo)
- Bad (BCL2-associated agonist of cell death): S170 KGLPRPKsAGtATQM in Bcl-2_BAD (in vitro, human kinase)
